Regulon: RL3595 regulon
Species: Agrobacterium tumefaciens str. C58 (Cereon)
Database: RegPrecise 3
Biological process: Sugar utilization
Regulator family: LacI
Regulator locus tag: Atu5393
Regulog: RL3595 - Rhizobiales
Regulator type: Transcription factor
Regulation mode: repressor
Size: 3 genes in 2 operons
Method: comparative genomics reconstruction; positions are relative to the first gene's start codon

Regulated operons:
Operon RL3595
  Site: TAATGGGAACGTTCCCGTTA at -109 (score 7)
  RL3595 (Atu5393): Putative regulator of PF00701, LacI family
Operon PF00701-PF00083
  Site: TAACGGGAACGTTCCCATTA at -82 (score 7)
  PF00701 (Atu5394): Dihydrodipicolinate synthase-like protein
  PF00083 (Atu5395): Putative sugar phosphate permease, MFS superfamily
